anthranilate-CoA ligase
KEGG ortholog K09460
Symbol: auaEII
EC: 6.2.1.32

Reactions catalysed
ATP + Anthranilate + CoA <=> AMP + Diphosphate + Anthraniloyl-CoA (R00982)

Pathways
Biosynthesis of various antibiotics (map00998)
Metabolic pathways (map01100)
Biosynthesis of secondary metabolites (map01110)

Modules
Aurachin biosynthesis, anthranilate => aurachin A (M00848)

Functional classification
Enzymes > 6. Ligases > 6.2  Forming carbon-sulfur bonds > 6.2.1  Acid-thiol ligases > 6.2.1.32  anthranilate---CoA ligase

Cross-references
COG: COG0365
GO: 0018860

References
Pistorius D et al. Unprecedented anthranilate priming involving two enzymes of the acyl adenylating superfamily in aurachin biosynthesis. J Am Chem Soc 133:12362-5 (2011) doi:10.1021/ja203653w
